Caption: (A) The biosynthetic pathway and (B) perception and signaling in the shoot branching inhibitory activity of strigolactones in rice.
Paper: Do Phosphate and Cytokinin Interact to Regulate Strigolactone Biosynthesis or Act Independently?. Kaori Yoneyama, et al. Front Plant Sci. 2020;11:438. PMC7251057, F1
Pathway figure: The biosynthetic pathway and (B) perception and signaling in the shoot branching inhibitory activity of strigolactones in rice
